A compound

## Properties
  Formula: C17H17Cl2N
  Exact mass: 305.0738
  Mol weight: 306.23

This compound is Sertraline.
KEGG compound C07246

## Comment
  Same as: D02360

## Cross-references
  CAS: 79617-96-2
  PubChem: 9455
  PDB-CCD: SRE[PDBj]
  NIKKAJI: J33.072H
